Candidate Homo sapiens genes, from OCR of the figure and alias matching: G6PD, TALDO1, TKT, RPE, PRPS1, PPAT, CAD, GART, PFAS, UMPS, OMP, AIR, CMPK1, UCK1, UCK2, PAICS, RRM1, UPP1, ADSL, DTYMK, CTPS2, CTPS1, TYMS, TK1, TYMP, GMPS, AK2, GUK1, NDUFA13, PNP, RRM2

Caption: Schematic of glutamine synthesis, nucleotide biosynthesis, and the pentose-phosphate pathway. Nucleotide metabolism and its supporting processes such as the pentose-phosphate pathways and glutamine synthesis are significantly altered in HCC. Nucleotides are important precursors for DNA and RNA, as well as the energy currency ATP, which are needed for cell growth and proliferation. The exact mechanisms by which these pathways promote HCC tumorigenesis remain unclear however. Metabolite nomenclature: 6PG, 6-phosphogluconate; 6PGL, 6-phosphogluconolactone; ADP, adenosine diphosphate; AICAR, 5-aminoimidazole-4-carboxamide ribonucleotide; dADP, deoxyadenosine diphosphate; dGDP, deoxyguanosine diphosphate; dTMP, deoxythymidine monophosphate; dUMP, deoxyuridine monophosphate; E4P, erythrose-4-phosphate; F6P, fructose-6-phosphate; FAICAR, 5-formamidoimidazole-4-carboxamide ribonucleotide; G3P, glyceraldehyde-3-phosphate; G6P, glucose-6-phosphate; GDP, guanosine diphosphate; NADPH, reduced nicotinamide adenine dinucleotide phosphate; R5P, ribose-5-phosphate; Ru5P, ribulose-5-phospahte; S7P, sedoheptulose-7-phosphate; SAICAR, succinyl 5-aminoimidazole-4-carboxamide ribonucleotide; Xu5P, xylulose-5-phospahte. Enzyme nomenclature: 5NT, 5’-nucleotidase; 6PGD, 6-phosphogluconate dehydrogenase; 6PGL, 6-phosphogluconolactonase; ADSL, adenylosuccinate lyase; ADSS, adenylosuccinate synthetase; AK2, adenylate kinase 2; ATIC, 5-aminoimidazole-4-carboxamiade ribonucleotide formyltransferase/IMP cyclohydrolase; CAD, carbamoyl phosphate synthetase 2 aspartate transcarbamylase, and dihydroorotase; CMPK1, cytidine/uridine monophosphate kinase 1; CTPS1/2, cytidine triphosphate synthase 1/2; DHODH, dihydroorotate dehydrogenase; DTYML, deoxythymidylate kinase; G6PD, glucose-6-phosphate dehydrogenase; GART, glycinamide ribonucleotide synthetase, aminoimidazole ribonucleotide synthetase, and glycinamide ribonucleotide transformylase; GLS1, glutaminase 1; GMPS, guanine monophosphate synthase; GS, glutamine synthetase; GUK1, guanylate kinase 1; IMPDH, inosine monophosphate dehydrogenase; NDPK, nucleoside diphosphate kinase; PAICS, phosphoribosylaminoimidazole carboxylase and phosphoribosylaminoimidazole succinocarboxamide synthase; PFAS, phosphoribosylformylglycinamide synthase; PNP, purine nucleoside phosphorylase; PPAT, phosphoribosyl pyrophosphate amidotransferase; PRPS1, phosphoribosyl pyrophosphate synthetase 1; RPE, ribulose-5-phosphate-3-epimerase; RPI, ribose-5-phosphate isomerase; RRM1/2, ribonucleoside diphosphate reductase 1/2; TALDO1, transaldolase 1; TK1, thymidine kinase 1; TKT, transketolase; TYMP, thymidine phosphorylase; TYMS, thymidylate synthase; UCK1/2, uridine-cytidine kinase 1/2; UMPS, uridine monophosphate synthetase; UPP1, uridine phosphorylase 1.
Paper: Metabolic alterations and vulnerabilities in hepatocellular carcinoma. Daniel G Tenen, et al. Gastroenterol Rep (Oxf). 2021 Jan;9(1):1-13. PMC7962738, Figure 2
Pathway figure: Glutamine synthesis, nucleotide biosynthesis, and the pentose-phosphate pathway
